Candidate Homo sapiens genes, from OCR of the figure and alias matching: KLK14, KLK4, KLK2, KLK6, PIK3CG, AKT3, AR, CDH1, GRB2, MAP2K1, MTOR

Caption: The schematic predicts the therapeutic efficacy of miR-378 silencing KLK genes in prostate cancer (PCa). The genes highlighted with a yellow background represent the gene sequences that partially complement miR-378 with at least 7 base pairs that sufficiently modulate their expression levels. The arrows represent promotion of the downstream gene activity, and the T sign (green) represents inhibition of their downstream genes. The AR gene might modulate the genes KLK2, KLK4, KLK6, and KLK14, and then feed back to itself through the PAR and the downstream RAS gene pathway.
Paper: EPA Modulates KLK Genes via miR-378: A Potential Therapy in Prostate Cancer. Kai-Jie Yu, et al. Cancers (Basel). 2022 Jun;14(11):2813. PMC9179265, F1
Pathway figure: EPA Modulates KLK Genes via miR-378: A Potential Therapy in Prostate Cancer
